Ivl (MGI:MGI:96626)
GO-CAM causal activity model. Organism: Mus musculus.

Other statements:
- Ivl (located in cornified envelope (part of elbow skin)) [PMID 11698679]